A KEGG ortholog group

Functional classification
KEGG Orthology (KO) > Brite Hierarchies > Protein families: signaling and cellular processes > Proteoglycans
Proteoglycans > Extracellular matrix (ECM) proteoglycans > Small leucine-rich proteoglycan (SLRP) family > class III

This ortholog is epiphycan.
KEGG ortholog K08127
Symbol: EPYC, DSPG3

Genes in model organisms
Homo sapiens (human): EPYC
Mus musculus (house mouse): Epyc
Rattus norvegicus (rat): Epyc
Danio rerio (zebrafish): optc, epyc

References
Deere M et al. Characterization of human DSPG3, a small dermatan sulfate proteoglycan. Genomics 38:399-404 (1996) PMID:8975717
